CHKA (choline kinase alpha)
Homo sapiens, iPTMnet

Substrates (phosphorylation sites) (2):
- PLIN2 (perilipin 2): Y232 (SIGNOR); PMID 34929314
- PLIN3 (perilipin 3): Y251 (SIGNOR); PMID 34929314
